EC 3.1.1.4: phospholipase A2 (BRENDA) (part 9 of 22)
Reaction: phosphatidylcholine + H2O = 1-acylglycerophosphocholine + a carboxylate
IC50 in Sus scrofa: 0.01 mM for quercetin (pH 7.4, 37°C, isozyme sPLA2 IB) [Boehl 2006]; 0.01 mM for aristolochic acid (pH 7.4, 37°C, isozyme sPLA2 IB) [Boehl 2006]; 0.02 mM for quercetin-3-beta-D-glucoside (pH 7.4, 37°C, isozyme sPLA2 IB) [Boehl 2006]; 0.0022 mM for 3-[4-[3-(4-butylphenoxy)-2-(tetradecyloxy)propoxy]benzyl]-1,2,4-oxadiazol-5(4H)-one (pH 7.5, isozyme hGIB sPLA2) [Touaibia 2007]; 0.0056 mM for 3-[4-[3-(diphenylmethoxy)-2-(tetradecyloxy)propoxy]benzyl]-1,2,4-oxadiazol-5(4H)-one (pH 7.5, isozyme hGIB sPLA2) [Touaibia 2007]; 0.025 mM for 3-[4-[3-(4-methylphenoxy)-2-(tetradecyloxy)propoxy]benzyl]-1,2,4-oxadiazol-5(4H)-one (pH 7.5, isozyme hGIB sPLA2) [Touaibia 2007]; 0.0399 mM for 3,3'-[[2-(tetradecyloxy)propane-1,3-diyl]bis(oxybenzene-4,1-diylethane-2,1-diyl)]bis(1,2,4-oxadiazol-5(4H)-one) (pH 7.5, isozyme hGIB sPLA2) [Touaibia 2007]; 0.04 mM for 3-[4-[3-ethoxy-2-(tetradecyloxy)propoxy]benzyl]-1,2,4-oxadiazol-5(4H)-one (pH 7.5, isozyme hGIB sPLA2) [Touaibia 2007]; 0.05 mM for 3-O-[4-(4,5-dihydro-5-oxo-1,2,4-4H-oxadiazol-3-yl)phenyl]-2-O-tetradecyl-1-O-triphenylmethylglycerol (pH 7.5, isozyme hGIB sPLA2) [Touaibia 2007]; 0.0578 mM for 3,3'-[[3-(tetradecyloxy)propane-1,2-diyl]bis(oxybenzene-4,1-diylethane-2,1-diyl)]bis(1,2,4-oxadiazol-5(4H)-one) (pH 7.5, isozyme hGIB sPLA2) [Touaibia 2007]; 0.0636 mM for 3,3'-[[3-(tetradecyloxy)propane-1,2-diyl]bis(oxybenzene-4,1-diylmethanediyl)]bis(1,2,4-oxadiazol-5(4H)-one) (pH 7.5, isozyme hGIB sPLA2) [Touaibia 2007]; 0.1 mM for 3,3'-[[2-(tetradecyloxy)propane-1,3-diyl]bis(oxybenzene-4,1-diylmethanediyl)]bis(1,2,4-oxadiazol-5(4H)-one) (above, pH 7.5, isozyme hGIB sPLA2) [Touaibia 2007]; 0.1 mM for 3,3'-[[2-(pentyloxy)propane-1,3-diyl]bis(oxybenzene-4,1-diylethane-2,1-diyl)]bis(1,2,4-oxadiazol-5(4H)-one) (above, pH 7.5, isozyme hGIB sPLA2) [Touaibia 2007]; 0.1 mM for 3-[4-[3-(decyloxy)-2-(tetradecyloxy)propoxy]benzyl]-1,2,4-oxadiazol-5(4H)-one (pH 7.5, isozyme hGIB sPLA2) [Touaibia 2007]; 0.1 mM for 3-[4-[3-(pentyloxy)-2-(tetradecyloxy)propoxy]benzyl]-1,2,4-oxadiazol-5(4H)-one (pH 7.5, isozyme hGIB sPLA2) [Touaibia 2007]; 0.008 mM for LY311727 [Boukli 2008]; 0.1 mM for 3-[4-[(4-tetradecylpiperazin-1-yl)methyl]phenyl]-1,2,4-oxadiazol-5(4H)-one [Boukli 2008]; 0.1 mM for 3-[4-[(4-hexadecylpiperazin-1-yl)methyl]phenyl]-1,2,4-oxadiazol-5(4H)-one [Boukli 2008]; 0.1 mM for 3-[4-[(4-octadecylpiperazin-1-yl)methyl]phenyl]-1,2,4-oxadiazol-5(4H)-one [Boukli 2008]; 0.1 mM for 3-[4-[(4-tetradecylpiperazin-1-yl)methyl]benzyl]-1,2,4-oxadiazol-5(4H)-one [Boukli 2008]
IC50 in Sus scrofa: 0.1 mM for 3-[4-[(4-hexadecylpiperazin-1-yl)methyl]benzyl]-1,2,4-oxadiazol-5(4H)-one [Boukli 2008]; 0.1 mM for 3-[4-[(4-octadecylpiperazin-1-yl)methyl]benzyl]-1,2,4-oxadiazol-5(4H)-one [Boukli 2008]; 0.1 mM for 3-[4-[(4-tetradecylpiperazin-1-yl)carbonyl]phenyl]-1,2,4-oxadiazol-5(4H)-one [Boukli 2008]; 0.1 mM for 3-[4-[(4-hexadecylpiperazin-1-yl)carbonyl]phenyl]-1,2,4-oxadiazol-5(4H)-one [Boukli 2008]; 0.1 mM for 3-[4-[(4-octadecylpiperazin-1-yl)carbonyl]phenyl]-1,2,4-oxadiazol-5(4H)-one [Boukli 2008]; 0.1 mM for 3-[4-[(4-tetradecylpiperazin-1-yl)carbonyl]benzyl]-1,2,4-oxadiazol-5(4H)-one [Boukli 2008]; 0.1 mM for 3-[4-[(4-hexadecylpiperazin-1-yl)carbonyl]benzyl]-1,2,4-oxadiazol-5(4H)-one [Boukli 2008]; 0.1 mM for 3-[4-[(4-octadecylpiperazin-1-yl)carbonyl]benzyl]-1,2,4-oxadiazol-5(4H)-one [Boukli 2008]; 0.1 mM for 3-[4-[(4-icosylpiperazin-1-yl)carbonyl]benzyl]-1,2,4-oxadiazol-5(4H)-one [Boukli 2008]; 0.1 mM for 3-[4-[(4-docosylpiperazin-1-yl)carbonyl]benzyl]-1,2,4-oxadiazol-5(4H)-one [Boukli 2008]; 0.1 mM for 3-[4-(4-tetradecylpiperazin-1-yl)benzyl]-1,2,4-oxadiazol-5(4H)-one [Boukli 2008]; 0.1 mM for 3-[4-(4-hexadecylpiperazin-1-yl)benzyl]-1,2,4-oxadiazol-5(4H)-one [Boukli 2008]; 0.1 mM for 3-[4-(4-octadecylpiperazin-1-yl)benzyl]-1,2,4-oxadiazol-5(4H)-one [Boukli 2008]; 0.1 mM for 3-(2-[4-[(4-tetradecylpiperazin-1-yl)carbonyl]phenyl]ethyl)-1,2,4-oxadiazol-5(4H)-one [Boukli 2008]; 0.1 mM for 3-(3-[4-[(4-tetradecylpiperazin-1-yl)carbonyl]phenyl]propyl)-1,2,4-oxadiazol-5(4H)-one [Boukli 2008]; 0.1 mM for 3-[4-(tetradecyloxy)benzyl]-1,2,4-oxadiazol-5(4H)-one [Boukli 2008]; 0.001 mM for gallic acid (pH 8.5, 37°C) [Dileep 2015]; 0.00134 mM for protocatechuic acid (pH 8.5, 37°C) [Dileep 2015]; 0.00181 mM for syringic acid (pH 8.5, 37°C) [Dileep 2015]; 0.00245 mM for vanillic acid (pH 8.5, 37°C) [Dileep 2015]; 0.008742 mM for aspirin (pH 8.5, 37°C) [Dileep 2015]
KM in Sus scrofa: 4.9 mM for phosphatidylcholine (constant water activity of 0.22) [Egger 1997]; 4.9 mM for lysophosphatidylcholine (constant water activity of 0.22) [Egger 1997]; 0.1 mM for 1,2-dioctanoyl-sn-glycero-3-phosphoglycol [Franken 1992]; 1.4 mM for 1,2-dihexanoyl-sn-glycero-3-phosphocholine [Franken 1992]; 3 mM for 1,2-diheptanoyl-sn-glycero-3-phosphocholine [Franken 1992]; 3.2 mM for 1,2-dioctanoyl-sn-glycero-3-phosphocholine [Franken 1992]; 2 mM for 1,2-dipalmitoyl-phosphatidylcholine, small unilamellar vesicles (25.6°C) [Menashe 1986]; 0.2 mM for phosphatidylcholine (mutant A12T/H15D/M20L/E71N, pH 8.0, 24°C) [Yu 2005]; 0.2 mM for phosphatidylcholine (wild-type, pH 8.0, 24°C) [Yu 2005]
kcat in Sus scrofa: 1.42 s-1 for 1,2-dipalmitoyl-phosphatidylcholine (large unilamellar vesicles) [Romero 1987]; 0.917 s-1 for 1,2-dipalmitoyl-phosphatidylcholine (small unilamellar vesicles) [Menashe 1986]
Specific activity in Sus scrofa: 29 µmol/min/mg (substrate: 1,2-dipalmitoyl-phosphatidylcholine) [Franken 1992]; 68 µmol/min/mg (substrate: dimyristoyl-sn-phosphatidylcholine) [Franken 1992]; 80 µmol/min/mg (substrate: 1,2-dilaureoyl-sn-glycero-3-phosphocholine) [Franken 1992]; 81 µmol/min/mg (substrate: 1,2-didecanoyl-sn-glycero-3-phosphocholine) [Franken 1992]; 125 µmol/min/mg (substrate: 1,2-dinonanoyl-sn-glycero-3-phosphocholine) [Franken 1992]; 162 µmol/min/mg (substrate: 1,2-dioctanoyl-sn-glycero-3-phosphocholine) [Franken 1992]; 295 µmol/min/mg (substrate: dioleolyl-sn-phosphatidylethanolamine) [Franken 1992]; 320 µmol/min/mg (substrate: dioleolyl-sn-phosphatidylcholine) [Franken 1992]; 615 µmol/min/mg (substrate: dioleolyl phosphatidylglycerol) [Franken 1992]; 16000 µmol/min/mg (substrate: 1,2-dioctanoyl-sn-glycero-3-phosphoglycol) [Franken 1992]; 10 µmol/min/mg (substrate: monomeric dihexanoyl-dithio-phosphatidylcholine, proPLA2) [De Geus 1987]; 2000 µmol/min/mg (substrate: micellar 1,2-dioctanoyl-sn-glycero-3-phosphocholine, active PLA2) [De Geus 1987]; 1-10 µmol/min/mg (phospholipid/Triton X-100: 1/2,1/3,und 1/4, phospholipid concentration up to 30 mM) [Hoffman 1983]; 82 µmol/min/mg (5 mM phosphocholine, N-phosphocholine/N-sodiumcholate: 0.20) [Hoffman 1983]; 150 µmol/min/mg (5 mM phosphocholine, N-phosphocholine/N-sodiumcholate: 0.36) [Hoffman 1983]; 330 µmol/min/mg (freshly dialyzed PLA2) [Hoffman 1983]; 383 µmol/min/mg (5 mM phosphocholine, N-phosphocholine/N-sodiumcholate: 0.67) [Hoffman 1983]; 460 µmol/min/mg (7.5 mM phosphocholine, N-phosphocholine/N-sodiumcholate: 0.67) [Hoffman 1983]; 520 µmol/min/mg (10 mM phosphocholine, N-phosphocholine/N-sodiumcholate: 0.67) [Hoffman 1983]; 550 µmol/min/mg (12.5 mM phosphocholine, N-phosphocholine/N-sodiumcholate: 0.67) [Hoffman 1983]; 550 µmol/min/mg (15 mM phosphocholine, N-phosphocholine/N-sodiumcholate: 0.67) [Hoffman 1983]; 576 µmol/min/mg (5 mM phosphocholine, N-phosphocholine/N-sodiumcholate: 1.0) [Hoffman 1983]; 741 µmol/min/mg (5 mM phosphocholine, N-phosphocholine/N-sodiumcholate: 1.42) [Hoffman 1983]; 775 µmol/min/mg (7.5 mM phosphocholine, N-phosphocholine/N-sodiumcholate: 1.0) [Hoffman 1983]; 804 µmol/min/mg (10 mM phosphocholine, N-phosphocholine/N-sodiumcholate: 1.0) [Hoffman 1983]; 870 µmol/min/mg (7.5 mM phosphocholine, N-phosphocholine/N-sodiumcholate: 1.42) [Hoffman 1983]; 900 µmol/min/mg (12.5 mM phosphocholine, N-phosphocholine/N-sodiumcholate: 1.0) [Hoffman 1983]; 900 µmol/min/mg (15 mM phosphocholine, N-phosphocholine/N-sodiumcholate: 1.0) [Hoffman 1983]
Specific activity in Sus scrofa: 933 µmol/min/mg (5 mM phosphocholine, N-phosphocholine/N-sodiumcholate: 2.0) [Hoffman 1983]; 1050 µmol/min/mg (10 mM phosphocholine, N-phosphocholine/N-sodiumcholate: 1.42) [Hoffman 1983]; 1100 µmol/min/mg (12.5 mM phosphocholine, N-phosphocholine/N-sodiumcholate: 1.42) [Hoffman 1983]; 1100 µmol/min/mg (15 mM phosphocholine, N-phosphocholine/N-sodiumcholate: 1.42) [Hoffman 1983]; 1648 µmol/min/mg (pH6, micellar 1,2-dioctanoyl-sn-glycero-3-phosphocholine, isoenzyme of e-amidinated PLA, 0.71 mM Ca2+) [Donne-Op den Kelder 1983]; 2038 µmol/min/mg (pH6, micellar 1,2-dioctanoyl-sn-glycero-3-phosphocholine, 0.64 mM Ca2+) [Donne-Op den Kelder 1983]; 2170 µmol/min/mg (pH8, micellar 1,2-dioctanoyl-sn-glycero-3-phosphocholine, iso-AMPA, 0.30 mM Ca2+) [Donne-Op den Kelder 1983]; 800 µmol/min/mg (isoenzyme b-PLA2, substrate: egg yolk emulsion) [Van Wezel 1975]; 1000 µmol/min/mg (substrate: egg yolk emulsion) [Nieuwenhuizen 1974]; 1.6 µmol/min/mg (PLA2 zymogen, substrate: egg yolk emulsion) [Pieterson 1974]; 1270 µmol/min/mg (active PLA2, substrate: egg yolk emulsion) [Pieterson 1974]; 1150 µmol/min/mg (substrate: egg yolk emulsion, PLA2 isoenzyme) [Nieuwenhuizen 1973]; 1180 µmol/min/mg (substrate: egg yolk emulsion, PLA2 isoenzyme) [Nieuwenhuizen 1973]; kinetic investigation of hydrophobic/hydrophilic effect in various W7O microemulsions, using isooctane as main solvents and alcohols from 1-butanol to 1-octanol as co-solvent, giving yields of more than 90%. Water-content in the microemulsion phase dominantly governed the initial reaction rate [Yamazaki 2004]; fluorimetric assay for the determination of total phospholipase A2 activity in biological samples introducing the innovation of immobilized substrates on crosslinked polymeric membranes. The immobilized 1-palmitoyl-2-{12-[(7-nitro-2-1,3-benzoxadiazol-4-yl)amino]dodecanoyl}-sn-glycero-3-phosphocholine, a fluorescent analogue of phosphatidylcholine, exhibits high stability for 3 months at 4°C and is not desorbed in the aqueous reaction mixture during analysis [Karkabounas 2015]
Function in Sus scrofa: physiological function (does not show any hemolysis activity in intact erythrocytes) [Zarai 2010]; physiological function (a key enzyme involved in the inflammatory pathway) [Dileep 2015]
Localisation in Sus scrofa: extracellular (secretory phospholipase A2 type IB) [Boehl 2006]; extracellular [Touaibia 2007]; extracellular (group IB sPLA2) [Burke 2009a]
Source tissue in Sus scrofa: pancreas [Egger 1997, Franken 1992, Ghomashchi 1991, De Geus 1987, Romero 1987, Menashe 1986, Lichtenberg 1986, Hoffman 1983, Donne-Op den Kelder 1983, Dijkstra 1983, Hendrickson 1981, Drenth 1976, Van Wezel 1975, Pieterson W.A.; Volwerk 1974, Nieuwenhuizen 1974, Volwerk 1974, Pieterson 1974, Rahman 1973, Nieuwenhuizen 1973, Yamaguchi 1973, Hanahan 1971, Thunissen 1993, Yamazaki 2004, Yu 2005, Touaibia 2007]; pancreas [Pan 2007, Burke 2009a, Zarai 2010, Pan 2010, Boukli 2008, El Alaoui 2016, Karkabounas 2015, Dileep 2015]; commercial preparation (from pancreas) [Boehl 2006, Touaibia 2007]; pancreas (commercial preparation) [Boehl 2006]; commercial preparation [El Alaoui 2016]
Variants in Sus scrofa: F63V [Thunissen 1993]; Y52F [Thunissen 1992]; Y73F [Thunissen 1992]; A12T/H15D/M20L/E71N (catalytic activity similar to wild-type) [Yu 2005]
Subunits in Sus scrofa: monomer [Franken 1992, Ghomashchi 1991, Nieuwenhuizen 1974]; dimer (only the dimer is catalytically active, no data concerning MW) [Romero 1987]; monomer (in solution PLA2 is a monomeric enzyme, no data concerning MW) [Dijkstra 1983]; homotetramer (crystal form-1, crystallography) [Pan 2010]
Molecular weight in Sus scrofa: 14000 Da [Franken 1992]; 14000 Da (gel filtration, amino acid composition) [De Geus 1987, Van Wezel 1975, Nieuwenhuizen 1973]; 15000 Da [De Geus 1987, Rahman 1973]; 13950 Da (amino acid composition analysis) [Donne-Op den Kelder 1983]
pH optimum in Sus scrofa: 8 [Franken 1992]; 6 (substrate: water-soluble short-chain lecithin) [Nieuwenhuizen 1974]; 8 (substrate: long-chain neutral lecithin) [Nieuwenhuizen 1974]; 6 (PLA2 zymogen, substrate: egg yolk emulsion) [Pieterson 1974]; 7.4 (assay at) [Boehl 2006]; 7.5 (assay at) [Touaibia 2007]; 8.5 (assay at) [Dileep 2015]
Temperature optimum in Sus scrofa: 40 °C (highest enzyme activity rate, but decrease of substrate occurs) [Egger 1997]; 37 °C (assay at) [Boehl 2006, Dileep 2015]
Thermal stability in Sus scrofa: 100 °C (pH 5.0, heated in boiling water for 15 min) [Yamaguchi 1973]; 98 °C (for 5 min., pH 4.0, no loss of activity, for 1 h, pH 4.0, 45% of activity are recovered) [Hanahan 1971]
Storage in Sus scrofa: -20°C [Ghomashchi 1991]; 4°C, 1 mg PLA2 per ml [Hendrickson 1981]; -20°C, lyophilized enzyme, for years [Nieuwenhuizen 1974]; 4°C, aqueous solution of 1 mg protein per ml, pH 6, more than 90% of enzymes activity remains after 2-3 weeks [Nieuwenhuizen 1974]
Organic solvents in Sus scrofa: toluene [Egger 1997]
Crystal structure in Sus scrofa: 2.6 resolution, R-factor of 0.241, 4295 reflections [Dijkstra 1983]; prePLA2 [Drenth 1976]; 10-2.2 A resolution, R-factor of 17.6% [Thunissen 1993]; x-ray crystal structure, Y52F mutant: R-factor of 18.1% and 7-2.3 A resolution, Y73F mutant: R-factor of 19.1% and 7-2.4 A resolution [Thunissen 1992]; wild-type and mutant A12T/H15D/M20L/E71N, in ligand-free form and in complex with inhibitor MJ33 [Yu 2005]; pancreatic PLA2 in complex with five different naturally occurring bile salts, i.e. cholate, taurocholate, glycocholate, glycochenodeoxycholate, and taurochenodeoxycholate, in presence or absence of active-site-directed tetrahedral mimic MJ33, hanging drop vapour diffusion method, 15 mg/ml protein solution with 10 mM CaCl2, 3 mM MJ33, and 3 mM bile salt, is mixed with an equal volume of 0.001 ml of cyrstallization solution containing 0.2 M CaCl2, 0.1 M HEPES, pH 7.5, and 28% v/v PEG 400 or 0.1 M sodium cacodylate, pH 6.5, and 1.4 M sodium acetate, 1 week to 2 months, X-ray diffraction structure determination and analysis at 1.85-2.20 A resolution, modeling [Pan 2007]; group-IB secreted sPLA2 complexed with 12 molecules of octyl sulfate (C8S), by hanging drop vapor diffusion method at 25°C, to 2.7 A resolution. Crystal form-1 belongs to space group P212121 with unit cell paramteters a = 66.0 A, b = 82.1 A, c = 123.8 A, with four protein subunits in the asymmetric unit. Crystal form-2 belongs to space group P3121 with unit cell paramteters a = 66.1 A, b = 69.1 A, c = 68.8 A, with one subunit in the asymmetric unit. Main difference of crystallization conditions between the two crystal forms is the presence of 20% (v/v) isopropanol in crystal form-2. Alkyl tails of the C8S molecules are centered in the middle of the tetrameric cluster of sPLA2 subunits. Three of the four sPLA2 subunits contain a C8S molecule in the active site pocket. Sulfate oxygen of a C8S ligand is complexed to the active site calcium in three of the four protein active sites. Interactions of the alkyl sulfate head group with Arg-6 and Lys-10, as well as the backbone amide of Met-20. Cluster of three anions in the structure is postulated to be the site for nucleating the binding of anionic amphiphiles to the interfacial surface of the protein, and therefore this binding interaction has implications for interfacial activation of the enzyme [Pan 2010]
Cloning in Sus scrofa: into pBR322 and pCI1857, transformation of Escherichia coli strains HB101 and AB1157 [De Geus 1987]; group-IB sPLA2 expressed from Escherichia coli [Pan 2010]
Purification in Sus scrofa: on CM ion exchange resin, over 90% pure [De Geus 1987]; isoenzyme b-PLA2, ion-exchange chromatography [Van Wezel 1975]; column chromatography [Nieuwenhuizen 1974, Nieuwenhuizen 1973, Yamaguchi 1973, Hanahan 1971]
Renaturation in Sus scrofa: S-sulfonation method [De Geus 1987]
Application in Sus scrofa: analysis (development of a spectrophotometric assay to measure, continuously and specifically, phospholipase A1 or phospholipase A2 activities using synthetic glycerophosphatidylcholines containing alpha-eleostearic acid. Substrates 1-alpha-eleostearoyl-2-octadecyl-rac-glycero-3-phosphocholine or 1-octadecyl-2-alpha-eleostearoyl-rac-glycero-3-phosphocholine differentiate, with excellent accuracy, between PLA1 and PLA2 activity) [El Alaoui 2016]
Names used in Sus scrofa: IB PLA2 [Yu 2005]; secretory phospholipase A2 type IB [Boehl 2006]; sPLA2 IB [Boehl 2006]; PLA2 [Touaibia 2007, Burke 2009a, Zarai 2010]; secreted phospholipase A2 [Touaibia 2007]; sPLA2 [Touaibia 2007, Pan 2010]; pancreatic phospholipase A2 [Pan 2007]; Ca2+-independent iPLA2 [Burke 2009a]; cytosolic cPLA2 [Burke 2009a]; lipoprotein-associated PLA2 [Burke 2009a]; Lp-PLA2 [Burke 2009a, Garcia-Garcia 2009]; secreted sPLA2 [Burke 2009a]; phospholipase A2 [Zarai 2010, Pan 2010, Garcia-Garcia 2009]; group IIA secretory PLA2 [Boukli 2008]; secretory phospholipase A2 [Boukli 2008]; sPLA2 GIB [Boukli 2008]; lipoprotein-associated phospholipase A2 [Garcia-Garcia 2009]; PAF-AH [Garcia-Garcia 2009]; platelet-activating factor acetylhydrolase [Garcia-Garcia 2009]; type VIIA PLA2 [Garcia-Garcia 2009]; sPLA2 type IIA [Karkabounas 2015]; ppPLA2 [Dileep 2015]

Protein in Rattus norvegicus: studied in [Yang 1999, Larsson Forsell 1999, Chen 1998, Oishi 1996, Wang 1994, Nakatani 1994, Vignais 1976, Rahman 1973, Hanahan 1971, Winstead 2000, Lee 2003, Farooqui 2000, Song 2006, Kolko 2006, Burke 2009a, Kirincich 2009, Du 2011, Song 2012]; isozyme cPLA2alpha [Gopalsamy 2006]; Sprague-Dawley male rats [Wu 2009]; female Zucker rats [Duncan 2008]; female Sprague Dawley rats [Cunningham 2008]; male Sprague Dawley rats [Song 2009]; Wistar rats [De-Paula 2010]; Prdx6 (O35244) [Fisher 2018]
Natural substrates and products in Rattus norvegicus: phospholipids + H2O -> ? (influence on platelet aggregation) [Yang 1999, Chen 1998]; phospholipids + H2O -> ? (release of arachidonic acid: biosynthesis of leucotrienes, thromboxans and prostaglandins) [Yang 1999, Larsson Forsell 1999]; phospholipids + H2O -> ? (eicosanoids) [Chen 1998, Nakatani 1994]; phospholipids + H2O -> ? (inflammatory diseases) [Chen 1998, Nakatani 1994]; phospholipids + H2O -> ? [Oishi 1996, Wang 1994, Vignais 1976, Rahman 1973]; peroxiredoxin 6 is a bifunctional protein with both GSH peroxidase and phospholipase A2 activities, and is responsible for the metabolism of lung surfactant phospholipids. Prdx6 has a major role in degradation of internalized dipalmitoyl phosphatidylcholine as well as in the remodeling of PC through the deacylation-reacylation pathway by lung granular pneumocytes, i.e. alveolar epithelial type II cells. Mitrogen-activated protein kinase-mediated phosphorylation of peroxiredoxin 6 regulates its phospholipase A2 activity, overview [Wu 2009]; the phospholipase A2 superfamily consists of many different groups of enzymes that catalyze the hydrolysis of the sn-2 ester bond in a variety of different phospholipids, products of the hydrolysis of the sn-2 ester bond of phospholipid are a free fatty acid and lysophospholipid [Burke 2009a]; phospholipases A2 catalyze hydrolysis of fatty acids from the sn-2 position of phospholipids [Duncan 2008]; increased phospholipase A2 activity and inflammatory response but decreased nerve growth factor expression in the olfactory bulbectomized rat model of depression, the effects are associated with increased interleukin-1beta and prostaglandin E2 in the serum and brain, overview [Song 2009]
Substrates and products in Rattus norvegicus: 1,2-dipalmitoyl-phosphatidylcholine + H2O -> 1-palmitoyl-glycerophosphorylcholine + palmitic acid (data for iPLA2) [Yang 1999]; 1-palmitoyl-2-arachidonoylphosphatidylcholine + H2O -> 1-palmitoyl-glycerophosphorylcholine + arachidonic acid (,data for iPLA2) [Yang 1999]; 1-palmitoyl-2-linoleoylphosphatidylcholine + H2O -> 1-palmitoyl-glycerophosphorylcholine + linolic acid (iPLA2) [Yang 1999]; 1-palmitoyl-2-linoleoylphosphatidylethanolamine + H2O -> 1-palmitoyl-glycerophosphorylethanolamine + linolic acid (data for iPLA2) [Yang 1999]; 1-palmitoyl-2-oleoylphosphatidylcholine + H2O -> 1-palmitoyl-glycerophosphocholine + oleic acid (data for iPLA2) [Yang 1999]; 1-stearoyl-2-arachidonoylphosphatidylcholine + H2O -> 1-stearoyl-glycerophosphorylcholine + arachidonic acid (data for iPLA2) [Yang 1999]; 1,2-dipalmitoyl-phosphatidylcholine + H2O -> 1-palmitoyl-glycerophosphorylcholine + palmitic acid [Chen 1998, Wang 1994]; 1-palmitoyl-2-arachidonoylphosphatidylcholine + H2O -> 1-palmitoyl-glycerophosphorylcholine + arachidonic acid [Chen 1998]; 1-palmitoyl-2-linoleoylphosphatidylcholine + H2O -> 1-palmitoyl-glycerophosphorylcholine + linolic acid [Chen 1998]; 1-palmitoyl-2-linoleoylphosphatidylethanolamine + H2O -> 1-palmitoyl-glycerophosphorylethanolamine + linolic acid [Chen 1998, Oishi 1996, Rahman 1973]; 1,2-dioleoyl-sn-phosphatidylethanolamine + H2O -> 1-oleoyl-sn-phosphatidylethanolamine + oleic acid [Oishi 1996]; 1,2-dipalmitoyl-sn-phosphatidylserine + H2O -> 1-palmitoyl-sn-phosphatidylserine + palmitic acid [Oishi 1996]; 1-acyl-2-arachidonoyl-sn-glycero-3-phosphoethanolamine + H2O -> 1-acyl-sn-glycero-3-phosphoethanolamine + arachidonic acid [Oishi 1996, Nakatani 1994]; 1-acyl-2-arachidonoyl-sn-glycerophosphoethanolamine + H2O -> 1-acyl-sn-glycerophosphoethanolamine + arachidonic acid [Oishi 1996]; 1-stearoyl-2-arachidonoyl-sn-glycero-3-phosphoinositol + H2O -> 1-stearoyl-sn-glycero-3-phosphoinositol + arachidonic acid [Oishi 1996]; 1-stearoyl-2-arachidonoylphosphatidylcholine + H2O -> 1-stearoyl-glycerophosphorylcholine + arachidonic acid [Oishi 1996]; arachidonyl phosphatidylethanolamine + H2O -> glycerophosphoethanolamine + arachidonic acid [Oishi 1996]; phosphatidylethanolamine + H2O -> 1-acylglycerophosphorylethanolamine + fatty acid [Oishi 1996, Vignais 1976, Rahman 1973, Hanahan 1971]; phosphatidylcholine + H2O -> 1-acylglycerophosphocholine + fatty acid [Wang 1994, Rahman 1973, Hanahan 1971]; phosphatidylglycerol + H2O -> 1-acylglycerol + fatty acid [Vignais 1976, Hanahan 1971]
Substrates and products in Rattus norvegicus: diphosphatidylglycerol + H2O -> ? [Hanahan 1971]; L-1-acyl-2-arachidonyl-sn-glycerol-3-phosphatidylethanolamine + H2O -> ? [Lee 2003]; 1,2-dipalmitoyl-sn-glycero-3-phosphorylcholine + H2O -> 1-palmitoyl-sn-glycero-3-phosphorylcholine + palmitate [Wu 2009]; 1,2-dilinoleoyl-phosphatidylcholine + H2O -> 1-linoleoyl-sn-glycero-3-phosphocholine + linoleic acid [Duncan 2008]; 1,2-dilinoleoyl-phosphatidylcholine + H2O -> 1-linoleoyl-glycerophosphorylcholine + linoleic acid [Duncan 2008]; 1-palmitoyl-2-arachidonyl-phosphatidylcholine + H2O -> 1-palmitoyl-sn-glycero-3-phosphocholine + arachidonic acid [Duncan 2008]; 1-palmitoyl-2-linoleoyl-phosphatidic acid + H2O -> 1-palmitoyl-sn-glycero-3-phosphate + linoleic acid [Duncan 2008]; 1-palmitoyl-2-linoleoyl-phosphatidylcholine + H2O -> 1-palmitoyl-sn-glycero-3-phosphocholine + linoleic acid [Duncan 2008]; 1-palmitoyl-2-linoleoyl-phosphatidylethanolamine + H2O -> 1-palmitoyl-sn-glycerophosphoethanolamine + linoleic acid [Duncan 2008]; 1-palmitoyl-2-linoleoyl-phosphatidylinositol + H2O -> 1-palmitoyl-3-phosphoinositol + linoleic acid [Duncan 2008]; 1-palmitoyl-2-linoleoyl-phosphatidylserine + H2O -> 1-palmitoyl-sn-glycero-3-phosphoserine + linoleic acid [Duncan 2008]; hen egg phosphatidylcholine + H2O -> ? [Duncan 2008]; AdPLA is most likely a His-Cys PLA2, His23 and Cys113 are critical for activity of AdPLA, catalytic mechanism, overview. AdPLA has phospholipase activity but lacks acyltransferase activity [Duncan 2008]; 1-palmitoyl-2-arachidonyl-sn-glycero-3-phosphocholine + H2O -> 1-palmitoyl-sn-glycero-3-phosphorylcholine + arachidonic acid [Song 2012]; 1,2-dipalmitoyl-sn-phosphatidylcholine + H2O -> 1-palmitoyl-sn-phosphatidylcholine + palmitate (the catalytic site for aiPLA2 activity is an S32-H26-D140 triad) [Fisher 2018]
Metals and ions in Rattus norvegicus: Ca2+ [Yang 1999, Chen 1998, Oishi 1996, Nakatani 1994, Rahman 1973, Hanahan 1971]; Ca2+ (dependent) [Lee 2003]; Ca2+ (requirement, isoform PLA2-L) [Farooqui 2000]; independence of Ca2+ [Wu 2009]; Ca2+ (required by sPLA2) [Burke 2009a]; Ca2+ (the adipose-specific phospholipase A2 is activated by Ca2+, but it is not essential for activity) [Duncan 2008]; Ca2+-independent enzyme [Fisher 2018]
Activators (+) in Rattus norvegicus: 12-O-tetradecanoylphorbol-13-acetate (a protein kinase C agonist, has no effect on Prdx6 expression but leads to about 75% increase in aiPLA2 activity) [Wu 2009]; the JNK inhibitor has no effect on TPA-induced PLA2 activity, either in the intact cells or cell lysate [Wu 2009]; Melittin (in vitro activator of secreted phospholipase A2) [Du 2011]

References:
[Yang 1999] Yang, H-C.; Mosior, M.; Ni, B.; Dennis, E.A. Regional distribution, ontogeny, purification, and characterization of the Ca2+-independent phospholipase A2 from rat brain (1999), J. Neurochem., 73, 1278-1287.
[Larsson Forsell 1999] Larsson Forsell, P.K.A.; Kennedy, B.P.; Claesson, H.E. The human calcium-independent phospholipase A2 gene (1999), Eur. J. Biochem., 262, 575-585.
[Chen 1998] Chen, D.; Dennis, E.A. Expression and characterization of human group V phospholipase A2 (1998), Biochim. Biophys. Acta, 1394, 57-64.
[Egger 1997] Egger, D.; Wehtje, E.; Adlercreutz, P. Characterization and optimation of phospholipase A2 catalyzed synthesis of phosphatidylcholine (1997), Biochim. Biophys. Acta, 1343, 76-84.
[Oishi 1996] Oishi, T.; Tamiya-Koizumi, K.; Kudo, I.; Iino, S.; Takagi, K.; Yoshida, Y. Purification and characterization of nuclear alkaline phospholipase A2 in rat ascites hepatoma cells (1996), FEBS Lett., 394, 55-60.
[Wang 1994] Wang, R.; Dodia, C.R.; Jain, M.K.; Fisher, A.B. Purification and characterization of a calcium-independent acidic phospholipase A2 from rat lung (1994), Biochem. J., 304, 131-137.
[Nakatani 1994] Nakatani, Y.; Hara, S.; Murakami, M.; Kudo, I.; Inoue, K. Characterization of cytosolic phospholipase A2 in rat mastocystoma RBL-2H3 (1994), Biol. Pharm. Bull., 17, 47-50.
[Franken 1992] Franken, P.A.; van den Berg, L.; Huang, J.; Gunyuzlu, P.; Lugtigheid, R.B.; Verheij, H.M.; de Haas, G.H. Purification and characterization of a mutant human platelet phospholipase A2 expressed in Escherichia coli (1992), Eur. J. Biochem., 203, 89-98.
[Ghomashchi 1991] Ghomashchi, F.; Yu, B.Z.; Mihelich, E.D.; Jain, M.K.; Gelb, M.H. Kinetic characterization of phospholipase A2 modified by manoalogue (1991), Biochemistry, 30, 9559-9569.
[De Geus 1987] De Geus, P.; van den Bergh, C.J.; Kuipers, O.; Verheij, H.M.; Hockstra, W.P.M.; de Haas, G.H. Expression of porcine pancreatic phospholipase A2. Generation of active enzyme by sequence-specific cleavage of a hybrid protein from Escherichia coli (1987), Nucleic Acids Res., 15, 3743-3759.
[Romero 1987] Romero, G.; Thompson, K.; Biltonen, R.L. The activation of porcine pancreatic phospholipase A2 by dipalmitoylphosphatidylcholine large unilamellar vesicles (1987), J. Biol. Chem., 262, 13476-13482.
[Menashe 1986] Menashe, M. Hydrolysis of dipalmitoylphosphatidylcholine small unilamellar vesicles by porcine pancreatic phospholipase A2 (1986), J. Biol. Chem., 261, 5328-5333.
[Lichtenberg 1986] Lichtenberg, D.; Romero, G.; Menashe, M.; Biltonen, R.L. Hydrolysis of dipalmitoylphosphatidylcholine large unilamellar vesicles by porcine pancreatic phospholipase A2 (1986), J. Biol. Chem., 261, 5334-5340.
[Hoffman 1983] Hoffman, W.J.; Vahey, M.; Hajdu, J. Pancreatic porcine phospholipase A2 catalyzed hydrolysis of phosphatidylcholine in lecithin-bile salt mixed micelles: Kinetic studies in a lecithin-sodium cholate system (1983), Arch. Biochem. Biophys., 221, 361-370.
[Donne-Op den Kelder 1983] Donne-Op den Kelder, G.M.; de Haas, G.H.; Egmond, M.R. Localization of the second calcium ion binding site in porcine and equine phospholipase A2 (1983), Biochemistry, 22, 2470-2478.
[Dijkstra 1983] Dijkstra, B.W.; Renetseder, R.; Kalk, K.H.; Hol, W.G.J.; Drenth, J. Structure of porcine pancreatic phospholipase A2 at 2.6 A resolution and comparison with bovine phospholipase A2 (1983), J. Mol. Biol., 168, 163-179.
[Hendrickson 1981] Hendrickson, H.S.; Trygstad, W.M.; Loftness, T.L.; Sailer, S.L. Phospholipase A2 activity on mixed lipid monolayers: Activation of phospholipase A2 from porcine pancreas and Crotalus adamanteus by anionic and neutral amphophiles (1981), Arch. Biochem. Biophys., 212, 508-514.
[Vignais 1976] Vignais, P.M.; Colbeau, A.; Ngo-Tri, H.; Pilarska, M. Characterization and subcellular localization of lipase and phospholipase A activities in rat liver (1976), Lipids, 1, 117-126.
[Drenth 1976] Drenth, J.; Enzing, C.M.; Kalk, K.H.; Vessies, J.C.A. Structure of porcine pancreatic phospholipase A2 (1976), Nature, 264, 373-377.
[Van Wezel 1975] Van Wezel, F.M.; de Haas, G.H. Phospholipase A2 isoenzyme from porcine pancreas. Purification and some properties (1975), Biochim. Biophys. Acta, 410, 299-309.
[Pieterson W.A.; Volwerk 1974] Pieterson W.A.; Volwerk, J.J.; de Haas, G.H. Interaction of phospholipase A2 and its zymogen with divalent metal ions (1974), Biochemistry, 13, 1439-1445.
[Nieuwenhuizen 1974] Nieuwenhuizen, W.; Kunze, H.; de Haas, G.H. Phospholipase A2 (phosphatide acylhydrolase, EC 3.1.1.4) from porcine pancreas (1974), Methods Enzymol., 32, 147-154.
[Volwerk 1974] Volwerk, J.J.; Pieterson, W.A.; de Haas, G.H. Histidine at the active site of phospholipase A2 (1974), Biochemistry, 13, 1446-1454.
[Pieterson 1974] Pieterson, W.A.; Vidal, J.C.; Volwerk, J.J.; de Haas, G.H. Zymogen-catalyzed hydrolysis of monomeric substrates and the presence of a recognition site for lipid-water interfaces in phospholipase A2 (1974), Biochemistry, 13, 1455-1460.
[Rahman 1973] Rahman, Y.E.; Cerny, E.A.; Peraino, C. Purification and some properties of rat spleen phospholipase A (1973), Biochim. Biophys. Acta, 321, 526-535.
[Nieuwenhuizen 1973] Nieuwenhuizen, W.; Steenbergh, P.; de Haas, G.H. The isolation and properties of two phospholipases A2 from porcine pancreas (1973), Eur. J. Biochem., 40, 1-7.
[Yamaguchi 1973] Yamaguchi, T.; Okawa, Y.; Sakaguchi, K. Two thermostable phospholipases A in porcine pancreas (1973), J. Biochem., 73, 187-190.
[Hanahan 1971] Hanahan, D.J. Phospholipases (1971), The Enzymes, 3rd Ed. (Boyer, P. D. , ed. ), 5, 71-85.
[Thunissen 1993] Thunissen, M.M.; Franken, P.A.; de Haas, G.H.; Drenth, J.; Kalk, K.H.; Verheij, H.M.; Dijkstra, B.W. Crystal structure of a porcine pancreatic phospholipase A2 mutant. A large conformational change caused by the F63V mutant (1993), J. Mol. Biol., 232, 839-855.
[Thunissen 1992] Thunissen, M.M.; Franken, P.A.; de Haas, G.H.; Drenth, J.; Kalk, K.H.; Verheij, H.M.; Dijkstra, B.W. Site-directed mutagenesis and X-ray crystallography of two phospholipase A2 mutants: Y52F and Y73F (1992), Protein Eng., 5, 597-603.
[Winstead 2000] Winstead, M.V.; Balsinde, J.; Dennis, E.A. Calcium-independent phospholipase A2: structure and function (2000), Biochim. Biophys. Acta, 1488, 28-39.
[Lee 2003] Lee, D.; Won, J.H.; Auh, C.K.; Park, Y.M. Purification and characterization of a cytosolic phospholipase A2 from rat liver (2003), Mol. Cells, 16, 361-367.
[Farooqui 2000] Farooqui, A.A.; Ong, W.Y.; Horrocks, L.A.; Farooqui, T. Brain cytosolic phospholipase A2: localization, role, and involvement in neurological diseases (2000), Neuroscientist, 6, 169-180.
[Yamazaki 2004] Yamazaki, K.; Imai, M.; Suzuki, I. Soybean lecithin hydrolysis using hog pancreas phospholipase A2 influenced by the hydrophobic character of W/O microemulsion systems (2004), Biochem. Eng. J., 19, 171-179.
[Yu 2005] Yu, B.Z.; Pan, Y.H.; Janssen, M.J.; Bahnson, B.J.; Jain, M.K. Kinetic and structural properties of disulfide engineered phospholipase A2: insight into the role of disulfide bonding patterns (2005), Biochemistry, 44, 3369-3379.
[Song 2006] Song, H.; Ramanadham, S.; Bao, S.; Hsu, F.F.; Turk, J. A bromoenol lactone suicide substrate inactivates group VIA phospholipase A2 by generating a diffusible bromomethyl keto acid that alkylates cysteine thiols (2006), Biochemistry, 45, 1061-1073.
[Kolko 2006] Kolko, M.; Christoffersen, N.R.; Barreiro, S.G.; Miller, M.L.; Pizza, A.J.; Bazan, N.G. Characterization and location of secretory phospholipase A2 groups IIE, V, and X in the rat brain (2006), J. Neurosci. Res., 83, 874-882.
[Boehl 2006] Boehl, M.; Ketscher, L.; Tietboehl, C.; Gutzeit, H.O. Phospholipase A2 inhibition at different substrate concentrations (2006), Anal. Biochem., 359, 280-282.
[Gopalsamy 2006] Gopalsamy, A.; Yang, H.; Ellingboe, J.W.; McKew, J.C.; Tam, S.; Joseph-McCarthy, D.; Zhang, W.; Shen, M.; Clark, J.D. 1,2,4-Oxadiazolidin-3,5-diones and 1,3,5-triazin-2,4,6-triones as cytosolic phospholipase A2alpha inhibitors (2006), Bioorg. Med. Chem. Lett., 16, 2978-2981.
[Touaibia 2007] Touaibia, M.; Djimde, A.; Cao, F.; Boilard, E.; Bezzine, S.; Lambeau, G.; Redeuilh, C.; Lamouri, A.; Massicot, F.; Chau, F.; Dong, C.Z.; Heymans, F. Inhibition of secreted phospholipase A2. 4-glycerol derivatives of 4,5-dihydro-3-(4-tetradecyloxybenzyl)-1,2,4-4H-oxadiazol-5-one with broad activities (2007), J. Med. Chem., 50, 1618-1626.
[Pan 2007] Pan, Y.H.; Bahnson, B.J. Structural basis for bile salt inhibition of pancreatic phospholipase A2 (2007), J. Mol. Biol., 369, 439-450.
[Wu 2009] Wu, Y.; Feinstein, S.I.; Manevich, Y.; Chowdhury, I.; Pak, J.H.; Kazi, A.; Dodia, C.; Speicher, D.W.; Fisher, A.B. Mitrogen-activated protein kinase-mediated phosphorylation of peroxiredoxin 6 regulates its phospholipase A2 activity (2009), Biochem. J., 419, 669-679.
[Burke 2009a] Burke, J.E.; Dennis, E.A. Phospholipase A2 biochemistry (2009), Cardiovasc. Drugs Ther., 23, 49-59.
[Duncan 2008] Duncan, R.E.; Sarkadi-Nagy, E.; Jaworski, K.; Ahmadian, M.; Sul, H.S. Identification and functional characterization of adipose-specific phospholipase A2 (AdPLA) (2008), J. Biol. Chem., 283, 25428-25436.
[Cunningham 2008] Cunningham, T.J.; Yao, L.; Lucena, A. Product inhibition of secreted phospholipase A2 may explain lysophosphatidylcholines unexpected therapeutic properties (2008), J. Inflamm., 5, 17.
[Song 2009] Song, C.; Zhang, X.Y.; Manku, M. Increased phospholipase A2 activity and inflammatory response but decreased nerve growth factor expression in the olfactory bulbectomized rat model of depression: effects of chronic ethyl-eicosapentaenoate treatment (2009), J. Neurosci., 29, 14-22.
[Zarai 2010] Zarai, Z.; Bacha, A.B.; Horchani, H.; Bezzine, S.; Zouari, N.; Gargouri, Y.; Mejdoub, H. A novel hepatopancreatic phospholipase A2 from Hexaplex trunculus with digestive and toxic activities (2010), Arch. Biochem. Biophys., 494, 121-129.
[Pan 2010] Pan, Y.H.; Bahnson, B.J. Structure of a premicellar complex of alkyl sulfates with the interfacial binding surfaces of four subunits of phospholipase A2 (2010), Biochim. Biophys. Acta, 1804, 1443-1448.
[Boukli 2008] Boukli, L.; Touaibia, M.; Meddad-Belhabich, N.; Djimde, A.; Park, C.; Kim, J.; Yoon, J.; Lamouri, A.; Heymans, F. Design of new potent and selective secretory phospholipase A2 inhibitors. Part 5: Synthesis and biological activity of 1-alkyl-4-[4,5-dihydro-1,2,4-[4H]-oxadiazol-5-one-3-ylmethylbenz-4'-yl(oyl)] piperazines (2008), Bioorg. Med. Chem., 16, 1242-1253.
[Kirincich 2009] Kirincich, S.J.; Xiang, J.; Green, N.; Tam, S.; Yang, H.Y.; Shim, J.; Shen, M.W.; Clark, J.D.; McKew, J.C. Benzhydrylquinazolinediones: novel cytosolic phospholipase A2alpha inhibitors with improved physicochemical properties (2009), Bioorg. Med. Chem., 17, 4383-4405.
[Garcia-Garcia 2009] Garcia-Garcia, H.M.; Serruys, P.W. Phospholipase A2 inhibitors (2009), Curr. Opin. Lipidol., 20, 327-332.
[De-Paula 2010] De-Paula, V.J.; Schaeffer, E.L.; Talib, L.L.; Gattaz, W.F.; Forlenza, O.V. Inhibition of phospholipase A2 increases Tau phosphorylation at Ser214 in embryonic rat hippocampal neurons (2010), Prostaglandins Leukot. Essent. Fatty Acids, 82, 57-60.
[Du 2011] Du, Y.R.; Xiao, Y.; Lu, Z.M.; Ding, J.; Xie, F.; Fu, H.; Wang, Y.; Strong, J.A.; Zhang, J.M.; Chen, J. Melittin activates TRPV1 receptors in primary nociceptive sensory neurons via the phospholipase A2 cascade pathways (2011), Biochem. Biophys. Res. Commun., 408, 32-37.
[Song 2012] Song, H.S.; Choi, M.Y.; Ko, M.S.; Jeong, J.M.; Kim, Y.H.; Jang, B.H.; Sung, J.H.; Kim, M.G.; Whang, W.K.; Sim, S.S. Competitive inhibition of cytosolic Ca2+-dependent phospholipase A2 by acteoside in RBL-2H3 cells (2012), Arch. Pharm. Res., 35, 905-910.
[El Alaoui 2016] El Alaoui, M.; Soulere, L.; Noiriel, A.; Popowycz, F.; Khatib, A.; Queneau, Y.; Abousalham, A. A continuous spectrophotometric assay that distinguishes between phospholipase A1 and A2 activities (2016), J. Lipid Res., 57, 1589-1597 .
[Fisher 2018] Fisher, A.B. The phospholipase A2 activity of peroxiredoxin 6 (2018), J. Lipid Res., 59, 1132-1147 .
[Karkabounas 2015] Karkabounas, A.; Georgiadou, D.G.; Argitis, P.; Psycharis, V.; Nakos, G.; Kosmas, A.M.; Lekka, M.E. Immobilization of lipid substrates application on phospholipase A2 determination (2015), Lipids, 50, 1259-1271 .
[Dileep 2015] Dileep, K.V.; Remya, C.; Cerezo, J.; Fassihi, A.; Perez-Sanchez, H.; Sadasivan, C. Comparative studies on the inhibitory activities of selected benzoic acid derivatives against secretory phospholipase A2, a key enzyme involved in the inflammatory pathway (2015), Mol. Biosyst., 11, 1973-1979 .